Pathway: putrescine biosynthesis via agmatine pathway
Organism: Klebsiella variicola (strain 342) (Klebsiella pneumoniae)

Class: Amine and polyamine biosynthesis

Sub-pathway: putrescine from agmatine
Step 1 of 1: Agmatinase, gene speB (KPK_0738), UniProt B5XUB2, EC 3.5.3.11
  agmatine + H2O = urea + putrescine [RHEA:13929]
  Cofactors: Mn(2+)
  Evidence for the pathway: by sequence model
